MNXR144578: reaction in the MetaNetX namespace

Reaction: ubiquinone-2 + menaquinone-2 = (2E,6E,10E)-geranylgeranyl diphosphate + isopentenyl diphosphate + RING
Not balanced or not checked.
Compounds:
- ubiquinone-2 (MNXM723089; chebi:46372), C19H26O4, charge 0, SMILES COC1=C(OC)C(=O)C(C/C=C(\C)CCC=C(C)C)=C(C)C1=O
- menaquinone-2 (MNXM89812; metacycM:CPD-9730), C21H24O2, charge 0, SMILES CC(C)=CCC/C(C)=C/CC1=C(C)C(=O)C2=C(C=CC=C2)C1=O
- (2E,6E,10E)-geranylgeranyl diphosphate (MNXM728266; chebi:58756), C20H33O7P2, charge -3, SMILES CC(C)=CCC/C(C)=C/CC/C(C)=C/CC/C(C)=C/COP(=O)([O-])OP(=O)([O-])[O-]
- isopentenyl diphosphate (MNXM83; chebi:128769), C5H9O7P2, charge -3, SMILES C=C(C)CCOP(=O)([O-])OP(=O)([O-])[O-]
- RING (MNXM9092; seedM:cpd12727)

The same reaction in each source database:
- ModelSEED rxn06289: mql7 + Q = Isopentenyldiphosphate + Geranylgeranyl diphosphate + RING
